Curated chemical-gene interactions, Comparative Toxicogenomics Database
Organism: Homo sapiens

Interactions in context:
- ABCC1 protein affects the export of the compound (PMID 15041478)
- ABCC1 protein affects the transport of the compound (PMID 16004972)
- ABCC1 protein results in increased export of the compound (PMID 16156793)
- flavone inhibits the reaction [ABCC1 protein affects the export of the compound] (PMID 15041478)
- hesperetin inhibits the reaction [ABCC1 protein results in increased export of the compound] (PMID 16156793)
- Mefloquine inhibits the reaction [ABCC1 protein affects the transport of the compound] (PMID 16004972)
- naringenin inhibits the reaction [ABCC1 protein results in increased export of the compound] (PMID 16156793)
- Quercetin inhibits the reaction [ABCC1 protein affects the export of the compound] (PMID 15041478)
- Quercetin inhibits the reaction [ABCC1 protein results in increased export of the compound] (PMID 16156793)
- Resveratrol inhibits the reaction [ABCC1 protein results in increased export of the compound] (PMID 16156793)
- Silymarin inhibits the reaction [ABCC1 protein results in increased export of the compound] (PMID 16156793)
- taxifolin inhibits the reaction [ABCC1 protein affects the export of the compound] (PMID 15041478)
- verlukast inhibits the reaction [ABCC1 protein affects the transport of the compound] (PMID 16004972)
- ABCC2 protein affects the transport of the compound (PMID 15846474, 9525973)
- the compound inhibits the reaction [ABCC4 protein results in increased transport of Methotrexate] (PMID 11856762)

Effects on cell and tissue processes:
- [Bucladesine results in increased xenobiotic transport] which results in increased export of the compound, in Caco-2 Cells (PMID 26049102)
- Probenecid inhibits the reaction [[Bucladesine results in increased xenobiotic transport] which results in increased export of the compound], in Caco-2 Cells (PMID 26049102)
- [Probenecid results in decreased xenobiotic transport] which results in decreased export of the compound, in Caco-2 Cells (PMID 26049102)

Compound: S-(2,4-dinitrophenyl)glutathione (MeSH C030190)
